One subsystem of Escherichia coli str. B substr. BL21(DE3) (BioModels MODEL2408040002), a genome-scale metabolic model of Escherichia coli: 3 reactions and 6 genes.
The model assigns no subsystems; reactions are grouped by the KEGG pathway of their KEGG reaction, so a group may be only a fragment of its pathway.

1. Phosphotransacetylase, EC 2.3.1.8
   Acetyl-CoA + Phosphate <=> Acetyl phosphate + Coenzyme A  (cytosol)
   Genes: pta or eutD

2. Acetate kinase, EC 2.7.2.1, 2.7.2.15
   Acetate + ATP <=> Acetyl phosphate + ADP  (cytosol)
   Genes: purT or ackA or tdcD

3. Taurine dioxygenase, EC 1.14.11.17
   2-Oxoglutarate + O2 + Taurine => Aminoacetaldehyde + CO2 + H+ + Sulfite + Succinate  (cytosol)
   Genes: tauD

Subsystem: Taurine and hypotaurine metabolism